Type: protein
Organism: Homo sapiens

Targets:
[this protein] up-regulates the activity of Glycolysis (phenotype) (indirect). PMID 18350175
[this protein] down-regulates the activity of Cell_death (phenotype) (indirect). PMID 16892090
[this protein] up-regulates the quantity of alpha-D-glucose 6-phosphate(2-) (small molecule) by chemical modification. PMID 16051738
[this protein] down-regulates the quantity of α-D-glucose (small molecule) by chemical modification. PMID 16051738

Regulator: HK2
Identifier: P52789
Protein name: Hexokinase-2